tyrobp (ZFIN:ZDB-GENE-061130-2)
GO-CAM causal activity model. Organism: Danio rerio.

Annotated activities:
- tyrobp acts causally upstream of or within phosphatidylinositol 3-kinase/protein kinase B signal transduction [physical interaction: PMID 17891481]
- tyrobp has protein binding [physical interaction: PMID 17891481]